Ortholog: arginine and glutamate-rich protein 1
KEGG ortholog K13173
Symbol: ARGLU1

Functional classification:
* KEGG Orthology (KO) > Brite Hierarchies > Protein families: genetic information processing > Spliceosome
* Spliceosome > Other splicing related proteins > Spliceosome associated proteins (SAPs) > SR-related proteins

Genes in model organisms:
* Homo sapiens (human): ARGLU1
* Mus musculus (house mouse): Arglu1
* Drosophila melanogaster (fruit fly): Arglu1
* Caenorhabditis elegans (nematode): F44E2.3
* Arabidopsis thaliana (thale cress): AT1G10890, AT5G13340
* Rattus norvegicus (rat): Arglu1
* Danio rerio (zebrafish): arglu1b, arglu1a
* Oryza sativa japonica (Japanese rice): 4350681

References:
* Zhang D et al. Arginine and glutamate-rich 1 (ARGLU1) interacts with mediator subunit 1 (MED1) and is required for estrogen receptor-mediated gene transcription and breast cancer cell growth. J Biol Chem 286:17746-54 (2011) doi:10.1074/jbc.M110.206029
